Pathway figure: Draft genome sequence and genetic transformation of the oleaginous alga Nannochloropis gaditana
Paper: Draft genome sequence and genetic transformation of the oleaginous alga Nannochloropis gaditana. Randor Radakovits, et al. Nat Commun. 2012 Feb 21;3:686. PMC3293424, Figure 5

Caption: Number of gene homologues in the TAG biosynthetic pathways in N. gaditana as compared with a brown alga (E. siliculosus), a diatom (P. tricornutum), a red alga (C. merolae) and a green alga (C. reinhardtii). For each reaction, coloured squares denote the number of homologous genes in N. gaditana (pink), E. siliculosus (brown), P. tricornutum (orange), C. merolae (red), C. reinhardtii (green).
